Anaplerotic reactions in Escherichia coli str. K-12 substr. MG1655
Subsystem of e_coli_core, a genome-scale metabolic model of Escherichia coli str. K-12 substr. MG1655. It holds 6 reactions and 7 genes.

reaction | equation | compartment | EC | gene rule | PMID
Isocitrate lyase | Isocitrate => Glyoxylate + Succinate | cytosol | 4.1.3.1 | aceA [b4015] | -
Malate synthase | Glyoxylate + H2O + Acetyl-CoA => H+ + L-Malate + CoA | cytosol | 2.3.3.9 | aceB [b4014] or glcB [b2976] | -
Malic enzyme (NAD) | L-Malate + NAD+ => NADH + Pyruvate + CO2 | cytosol | 1.1.1.38, 1.1.1.39 | maeA [b1479] | -
Malic enzyme (NADP) | L-Malate + NADP+ => NADPH + Pyruvate + CO2 | cytosol | 1.1.1.40 | maeB [b2463] | -
Phosphoenolpyruvate carboxylase | H2O + Phosphoenolpyruvate + CO2 => H+ + Oxaloacetate + Phosphate | cytosol | 4.1.1.31 | ppc [b3956] | -
Phosphoenolpyruvate carboxykinase | Oxaloacetate + ATP => Phosphoenolpyruvate + ADP + CO2 | cytosol | 4.1.1.49 | pck [b3403] | -

Genes: ppc, pck, aceA, aceB, glcB, maeA, maeB